# Argininosuccinate synthase (argG, PA3525); also called Citrulline--aspartate ligase

Organism: Pseudomonas aeruginosa PAO1
Location: Cytoplasm (Probable)
General function: Involved in argininosuccinate synthase activity
Specific function: ATP + L-citrulline + L-aspartate = AMP + diphosphate + N(omega)-(L-arginino)succinate

## Pathways
Alanine, aspartate and glutamate metabolism (pae00250); Arginine and proline metabolism (pae00330); Metabolic pathways (pae01100)

## Metabolites
Adenosine monophosphate; Adenosine triphosphate; Argininosuccinic acid; Citrulline; Hydrogen ion; L-Aspartic acid; Pyrophosphate

## Gene Ontology
Function: adenyl nucleotide binding; adenyl ribonucleotide binding; argininosuccinate synthase activity; ATP binding; binding; catalytic activity; ligase activity; ligase activity, forming carbon-nitrogen bonds; nucleoside binding; purine nucleoside binding
Process: arginine biosynthetic process; arginine metabolic process; cellular amino acid and derivative metabolic process; cellular amino acid metabolic process; cellular metabolic process; glutamine family amino acid metabolic process; metabolic process